Curated chemical-gene interactions, Comparative Toxicogenomics Database
Organism: Gallus gallus

The compound results in increased expression of mRNA:
- AVD, ESR1, LYZ, OVAL, PGR, SPINK7 (PMID 21715713)

The compound binds to protein:
- ESR1 (PMID 11162928)
- TTR (PMID 12581883)

The compound results in decreased expression of mRNA:
- MMP2 (PMID 15504390)

Interactions in context:
- the compound inhibits the reaction [[6-fluorotestosterone co-treated with Norgestrel] binds to and results in increased activity of AR protein] (PMID 33049310)
- [the compound co-treated with Progesterone] results in increased expression of AVD mRNA (PMID 21715713)
- the compound binds to and results in increased activity of ESR1 protein (PMID 33049310)
- [Progesterone co-treated with the compound] results in increased expression of ESR1 mRNA (PMID 21715713)
- [the compound co-treated with Progesterone] results in increased expression of LYZ mRNA (PMID 21715713)
- [the compound co-treated with Progesterone] results in increased expression of OVAL mRNA (PMID 21715713)
- [Progesterone co-treated with the compound] results in increased expression of PGR mRNA (PMID 21715713)
- [Progesterone co-treated with the compound] results in increased expression of SPINK7 mRNA (PMID 21715713)
- the compound inhibits the reaction [Triiodothyronine metabolite binds to TTR protein] (PMID 12581883)

Compound: Diethylstilbestrol (MeSH D004054)
